Complex: Swh1p/Nvj1p complex
Organism: Saccharomyces cerevisiae S288C
Source: CYC2008 curated catalogue

Subunits:
- NVJ1
- SWH1

Method: Affinity Capture-Western,Co-localization
References: PMID 15367582